sacB-yveBA
Bacillus subtilis 168, DBTBS 4.1

Genes
Genes Synonyms Direction Genome position Function COG ID
sacB
+ 3536012..3537433

 
yveB
+ 3536537..3538087

 
yveA
+ 3539165..3540727 COG0531E

Operon evidence: Northern blotting (4.9 kb transcript)
Reference: Shimotsu H & Henner DJ (1986), Aymerich S & Steinmetz M (1992), Pereira Y, et al. (2001)
Comments: The readthrough terminators downstream of sacB and yveB lead to a 1.7 kb monocistronic sacB transcript and a 3.3 kb sacB-yveB transcript, respectively. S1 nuclease mapping showed that in the absence of sucrose, transcription terminates at the stem-loop structure upstream of sacB; transcriptional termination is alleviated in the presence of sucrose by SacY (and to a lesser degree SacT) binding to the ribonucleic antiterminator (RAT) sequence.

Promoters

Binding factor Regulation Location Absolute position Binding seq.(cis-element) Experimental evidence
DegU Positive -110:-85 3535696..3535721 GATAGATTTTTTAGTTCTTTAGGCCC Kunst F, et al. (1974): levansucrase activity; DB
Steinmetz M, et al. (1976): DB, levansucrase activity
Lepesant JA, et al. (1976): Microbiology-1976, edited by David Schlessinger; pages 58-69: DB, levansucrase activity
Chambert R & Petit-Glatron MF (1984): levansucrase activity; SDS-PAGE DB
Aymerich S et al. (1986): RG DB dot-blot
Shimotsu H & Henner DJ (1986): S1 RG DB
Klier A et al. (1987): levansucrase activity, DB DP
Henner DJ, et al. (1988): Genetics and biotechnology of Bacilli, vol.2 pp.3-9: DP RG
Tsukahara K, et al. (2008): FT HB SDM
SacT Positive +54:+96 3535823..3535865 TCGCGCGGGTTTGTTACTGATAAAGCAGGCAAGACCTAAAATG Steinmetz M, et al. (1989): RG DB
SacY Positive +54:+96 3535823..3535865 TCGCGCGGGTTTGTTACTGATAAAGCAGGCAAGACCTAAAATG Lepesant JA, et al. (1976): Microbiology-1976, edited by David Schlessinger; pages 58-69: DB, levansucrase activity
Steinmetz M, et al. (1985): DP RG, levansucrase activity
Aymerich S, et al. (1986): RG DB
Shimotsu H & Henner DJ (1986): DB RG SDM
Steinmetz M & Aymerich S (1986): DP SDM, levansucrase activity
Klier A et al. (1987): DB DP RG
Aymerich S & Steinmetz M (1987): DB, promoter mutations, levansucrase activity
Zukowski M, et al. (1988): Genetics and biotechnology of Bacilli, vol.2 p.17-22: DB DP RG
Aymerich S & Steinmetz M (1992): SDM RG
SigA Promoter -44:+11 3535769..3535823 ATAGACCAGTTGCAATCCAAACGAGAGTCTAATAGAATGAGGTCGAAAAGTAAAT Shimotsu H & Henner DJ (1986): S1
Steinmetz M & Aymerich S (1986): DP, levansucrase activity
Tsukahara K, et al. (2008): PE (data not shown)
TenA Positive ND ND ND Pang AS, et al. (1991): DB
SigG Promoter -39:+6 3539098..3539142 AGCGGTATTCTCTGTTACATATTGGGCATTGTAAGGAATATAAGG Wang S, et al. (2006): AR, Race-PCR

Terminator

Terminator sequence Absolute position Position from stop codon Free energy [kcal/mol] Downstream of
GCAAGACCTAAAATGTGTAAAGGGCAAAGTGTATACTTTGGCGTCACCCCTTACATATTTTAGGTCTTTTTT
              >>>>>>>>>>>>>>>>    <<<<<<<<<<<<<<<<<<<<<<
3535865..3535906
-1568..-1527
-15.8
sacB
ATAAAGAAGCAAGAGGTTTTCTTGCTTCTTTATTCTTTACAAA
     >>>>>>>>>     <<<<<<<<<
3540729..3540751
2..24
-14.8
yveA
CAAAAGAAAATGCCGATATCCTATTGGCATTTTCTTTTATTTCT
          >>>>>>>>   <<<<<<<<
3537449..3537467
-638..-620
-10.5
yveB
AATAAAAACAGGGGCGGCGCAGGCTGCCCCTGTTTTTTTATTAGGAG
        >>>>>>>>>>    <<<<<<<<<<
3539061..3539084
974..997
-22.6
yveB
